Text mining of the figure suggests these Homo sapiens genes: IL6, TRAF3, TRAF2, STAT3, TRAF6, CYLD, TLR3, BCL3, RELB, IRF3, IL6R

Caption: Activation of NF-κB and IL6/STAT3 signalling pathways in NPC cells by multiple EBV-encoded latent gene products. Through binding with TLR3, abundant EBERs could strongly activate both NF-κB and IFN3 signalling pathways. However, the inactivation of TRAF3 by either LMP1 expression or somatic mutation will inhibit IFN3 signalling, thus protecting the cells from the EBER-induced innate immune response. LMP1 also activates the NF-kB signalling pathways through interacting with multiple TRAFs. Distinct NF-κB signals, including p50/p50/BCL3 and p50/RelB, will induce multiple survival genes (A20, survivin) and inflammatory cytokines (IL6). EBNA1 induces the ubiquitous expression of IL6R in NPC cells. The binding of highly expressed IL6 with IL6R results in constitutive activated STAT3 signalling. The activated STAT3 pathway might crosstalk with the altered NF-κB signalling by the upregulation of BCL3 in NPC cells. The common somatic mutations in NPC targeting the NF-κB pathways are also shown.
Paper: Epstein–Barr virus infection and nasopharyngeal carcinoma. Sai Wah Tsao, et al. Philos Trans R Soc Lond B Biol Sci. 2017 Oct 19;372(1732):20160270. PMC5597737, Figure 1
Pathway figure: Activation of NFKB and IL6/STAT3 signalling pathways in NPC cells by multiple EBV-encoded latent gene products
